Kinetic measurements of one enzymatic reaction
Ophiophagus hannah: L-amino-acid oxidase (EC 1.4.3.2).
  forward direction; rate law Michaelis-Menten; pH 8.5, 25 °C; Km(3,4-Dehydro-L-proline) 0.0042 M, concentration(unknown compound) 0.005 mg/ml, kcat/Km(3,4-Dehydro-L-proline) 1203 M^-1 s^-1, kcat 5 s^-1

Reaction: H2O + O2 + 3,4-Dehydro-L-proline <-> NH3 + H2O2 + 2-Oxopent-3-enoate (SABIO-RK)
MetaNetX Reaction: MNXR129403